SynGO synapse annotation of Ptprs
GO-CAM causal activity model. Organism: Mus musculus.
Rationale: Fig. 3e,f,j PTPdelta colocalizes with VGLUT1 but not with VGAT in rat hippocampal neurons. PTPdelta colocalize with PSD-95 in CA1stratumradiatum of mouse brain. Literal "PTPs immunoreactivity was also present in a punctate pattern decorating the dendrites of cultured hippocampal neurons at DIV 15 and these puncta overlapped with VGLUT1 (Figure 3E). PTPs puncta overlapping VGLUT1 were also observed on axons not contacting dendrites, suggesting an axonal localization (Figure 3E, arrowheads). PTPs puncta were not colocalized with VGAT clusters (Figure 3F). Furthermore, PTPs puncta were apposed to PSD-95 puncta in brain, as shown here for hippocampal CA1 region (Figure 3J). Thus, endogenous PTPs is also localized to excitatory synaptic sites in vitro and in vivo." Fig.4 because PTPdelta interect with TrkC, the figure shows that TrkC and PTPs ectodomains, linked to beats, induce excitatory presynaptic and postsynaptic differentiation, respectively. Literal To test whether PTPs mediates TrkC induced presynaptic differentiation, we investigated synapsin clustering around TrkC-Fc-coated beads that contacted axons expressing either HA-PTPs or HA-PTPs lacking the intracellular domain (HA-PTPsDICD). TrkC-Fc-coated beads induced HA-PTPs clustering accompanied by synapsin clustering on axons (Figures 4D and 4E). TrkC-induced synapsin clustering associated with HAPTPs was equivalent to TrkC-induced synapsin clustering on neighboring nontransfected axons (Figure 4E), suggesting that HA-PTPs is comparable in activity to the endogenous presynaptic receptor of TrkC. In contrast, TrkC-Fc-coated beads that induced HA-PTPsDICD clustering on axons did not induce simultaneous clustering of synapsin (Figures 4D and 4E). Presumably, HA-PTPsDICD effectively competed with endogenous PTPs for TrkC binding and blocked transmembrane signaling from TrkC to axonal intracellular targets for presynaptic differentiation. Taken together, these data suggest that PTPs is an axonal receptor for TrkC that triggers presynaptic differentiation. Next, we tested whether PTPs ectodomain triggers excitatory postsynaptic differentiation associated with dendritic accumulation of TrkC. PTPs-Fc-coated beads that contacted dendrites induced clustering of endogenous dendritic TrkC with NMDA receptor subunit NR1 (Figure 4F). NR1 clusters induced by PTPs-Fc-coated beads were not apposed to synapsin (Figure 4G), indicating that these NR1 clusters were not associated with interneuronal synapses. PTPs-Fc-coated beads also induced clustering of PSD-95 but not of gephyrin (Figures 4H and 4I). We also confirmed in the coculture assay that COS cells expressing PTPs-CFP induced clustering of NR1 (data not shown) and of PSD-95 but not of gephyrin (Figure S4G) on contacting dendrites. These data indicate that PTPs acts as a presynaptic factor to induce excitatory postsynaptic differentiation and suggest that its postsynaptic receptor is TrkC." 7/11/2017 Pim - Based on the known transmembrane topology of the protein, the "integral component of ... membrane" term was chosen.. Experimental description: 7/11/2017 Pim - Species of cultured neurons is not explicitly stated in the paper. - Species of intact tissue is of mouse - Species of over expressed PTPs-ICD is mouse species: "and HA-PTP-ICD, the mature form of mouse PTP lacking aa 945-1501 was subcloned into spYFP-C1 and spHA-C1, respectively" - I have chosen mouse species based on Fig.3J Authors stated in personal communication: PTPsigma-Fc is based on mouse PTPsigma (BC052462). Re. neuronal cultures, we used rat primary hippocampal neuron cultures. - I chose mouse species based on overexpressed protein.

Annotated activities:
1. activity of Ptprs [PMID 21262467]
   occurs in: presynaptic membrane (part of glutamatergic synapse (part of hippocampal formation)) [PMID 21262467]

Gene products: Ptprs